Puchalka2008 - Genome-scale metabolic network of Pseudomonas putida (iJP815) (BioModels MODEL1507180044): Reactions with no subsystem (part 1 of 5)
Organism: Pseudomonas putida
803 reactions and 658 genes.

1. (S)-3-Hydroxybutanoyl-CoA:NADP+ oxidoreductase (RR03816)
   NADP+ + (S)-3-Hydroxybutanoyl-CoA => NADPH + 5 H+ + Acetoacetyl-CoA  (cytosol)
   Genes: PP3755 or PP3282 Closed in the default model.

2. (S)-3-Hydroxybutanoyl-CoA:NAD+ oxidoreductase (RR03815)
   NAD+ + (S)-3-Hydroxybutanoyl-CoA <=> NADH + H+ + Acetoacetyl-CoA  (cytosol)
   Genes: PP2136 or PP2047 or PP0302 or PP2214

3. Succinyl-CoA:3-oxo-acid CoA-transferase (RR00221)
   Succinyl-CoA + Acetoacetate <=> Succinate + Acetoacetyl-CoA  (cytosol)
   Genes: PP3123 and PP3122

4. (2S,3R)-3-Hydroxybutane-1,2,3-tricarboxylate pyruvate-lyase (RR00220)
   (2S,3R)-3-Hydroxybutane-1,2,3-tricarboxylate <=> Pyruvate + Succinate  (cytosol)
   Genes: PP2334

5. (2-Aminoethyl)phosphonate:pyruvate aminotransferase (RR02311)
   Pyruvate + (2-Aminoethyl)phosphonate <=> L-Alanine + Phosphonoacetaldehyde  (cytosol)
   Genes: PP2209

6. L-Alanine:3-oxopropanoate aminotransferase (RR02333)
   L-Alanine + (S)-Methylmalonate semialdehyde <=> Pyruvate + H+ + L-3-Amino-isobutanoate  (cytosol)
   Genes: PP0596

7. 4-Hydroxybenzoate + Pyruvate >=< Chorismate (RR03636)
   Pyruvate + 4-Hydroxybenzoate <=> Chorismate  (cytosol)
   Genes: PP5317

8. Chorismate pyruvate-lyase (amino-accepting) (IR00633)
   L-Glutamine + Chorismate => Pyruvate + L-Glutamate + H+ + Anthranilate  (cytosol)
   Genes: PP0420 and PP0417

9. L-Alanine:2-oxoglutarate aminotransferase (RR00124)
   2-Oxoglutarate + L-Alanine <=> Pyruvate + L-Glutamate  (cytosol)
   Genes: PP0214

10. Pyruvate:carbon-dioxide ligase (ADP-forming) (RR00181)
   ATP + Pyruvate + HCO3- <=> ADP + Orthophosphate + Oxaloacetate + H+  (cytosol)
   Genes: PP5347

11. L-Aspartate:2-oxoglutarate aminotransferase (RR00191)
   2-Oxoglutarate + L-Aspartate <=> L-Glutamate + Oxaloacetate  (cytosol)
   Genes: PP3721 or PP0858 or PP4692 or PP1872

12. 5-Amino-2-oxopentanoate:2-oxoglutarate aminotransferase (RR01849)
   2-Oxoglutarate + L-Histidinol phosphate <=> L-Glutamate + 3-(Imidazol-4-yl)-2-oxopropyl phosphate  (cytosol)
   Genes: PP0967

13. N-Succinyl-L-2,6-diaminoheptanedioate:2-ocoglytarateamino-transferase (RR04012)
   2-Oxoglutarate + N-Succinyl-LL-2,6-diaminoheptanedioate <=> L-Glutamate + N-Succinyl-2-L-amino-6-oxoheptanedioate  (cytosol)
   Genes: PP1588

14. ATP:L-glutamate 1-phosphotransferase (RR03554)
   ATP + L-Glutamate + 2 H+ <=> ADP + L-Glutamyl 1-phosphate  (cytosol)

15. (S)-4-Amino-5-oxopentanoate:NADP+ 5-oxidoreductase(phosphorylationg) (RR02393)
   NADP+ + Orthophosphate + H+ + (S)-4-Amino-5-oxopentanoate <=> NADPH + L-Glutamyl 1-phosphate  (cytosol)
   Genes: PP4811

16. glutamate dehydrogenase (NADP) (RR04305)
   H2O + NADP+ + L-Glutamate <=> NADPH + 2-Oxoglutarate + H+ + NH4+  (cytosol)
   Genes: PP0675

17. 2,5-Dioxopentanoate:NADP+ 5-oxidoreductase (RR00129)
   H2O + NADP+ + 2,5-Dioxopentanoate <=> NADPH + 2-Oxoglutarate + 3 H+  (cytosol)

18. Isocitrate:NADP+ oxidoreductase (decarboxylating) (RR00131)
   NADP+ + Isocitrate <=> NADPH + CO2 + 2-Oxoglutarate  (cytosol)
   Genes: PP4012 and PP4011

19. L-Cysteate:2-oxoglutarate aminotransferase (RR01374)
   2-Oxoglutarate + 2 H+ + L-Cysteate <=> Glutamate + 3-Sulfopyruvate  (cytosol)
   Genes: PP3721 or PP0858 or PP4692 or PP1872

20. L-Cysteine:2-oxoglutarate aminotransferase (R) (IR04931)
   Glutamate + Mercaptopyruvate => 2-Oxoglutarate + 2 H+ + L-Cysteine  (cytosol)
   Genes: PP3721 or PP0858 or PP4692 or PP1872

21. 4-Aminobutanoate:2-oxoglutarate aminotransferase (RR03774)
   2-Oxoglutarate + 4-Aminobutanoate <=> L-Glutamate + Succinate semialdehyde  (cytosol)
   Genes: PP0214

22. 3-Aminopropanoate:2-oxoglutarate aminotransferase (RR00563)
   2-Oxoglutarate + beta-Alanine <=> L-Glutamate + 3-Oxopropanoate  (cytosol)
   Genes: PP0214

23. 3-Phosphoserine:2-oxoglutarate aminotransferase (RR02325)
   2-Oxoglutarate + O-Phospho-L-serine <=> L-Glutamate + 3-Phosphonooxypyruvate  (cytosol)
   Genes: PP1768

24. L-Phenylalanine:2-oxoglutarate aminotransferase (RR00397)
   2-Oxoglutarate + L-Phenylalanine <=> L-Glutamate + Phenylpyruvate  (cytosol)
   Genes: PP3721 or PP1972 or PP0858 or PP0967 or PP4692 or PP1872 or PP3590

25. L-Tyrosine:2-oxoglutarate aminotransferase (RR00432)
   2-Oxoglutarate + L-Tyrosine <=> L-Glutamate + 3-(4-Hydroxyphenyl)pyruvate  (cytosol)
   Genes: PP1972 or PP3590

26. L-Isoleucine:2-oxoglutarate aminotransferase (RR01210)
   2-Oxoglutarate + L-Isoleucine <=> L-Glutamate + (S)-3-Methyl-2-oxopentanoate  (cytosol)
   Genes: PP3511

27. O-Phospho-4-hydroxy-L-threonine:2-oxoglutarate aminotransferase (RR02629)
   2-Oxoglutarate + O-Phospho-4-hydroxy-L-threonine <=> L-Glutamate + 2-Oxo-3-hydroxy-4-phosphobutanoate  (cytosol)
   Genes: PP1768

28. N2-Acetyl-L-ornithine:L-glutamate N-acetyltransferase (RR01271)
   L-Glutamate + N2-Acetyl-L-ornithine <=> L-Ornithine + N-Acetyl-L-glutamate  (cytosol)
   Genes: PP1346

29. Carbamoyl-phosphate:L-ornithine carbamoyltransferase (RR03649)
   L-Ornithine + Carbamoyl phosphate <=> Orthophosphate + H+ + L-Citrulline  (cytosol)
   Genes: PP1079 or PP1000

30. L-Citrulline:L-aspartate ligase (AMP-forming) (IR03797)
   ATP + L-Aspartate + L-Citrulline => Pyrophosphate + AMP + H+ + N-(L-Arginino)succinate  (cytosol)
   Genes: PP1088

31. N-(L-Argininosuccinate) arginie-lyase (RR00706)
   N-(L-Arginino)succinate <=> L-Arginine + Fumarate  (cytosol)
   Genes: PP0184

32. Succinyl-CoA:L-arginine N2-succinyltransferase (RR00508)
   L-Arginine + Succinyl-CoA <=> CoA + H+ + N2-Succinyl-L-arginine  (cytosol)
   Genes: PP4479 or PP4480

33. N2-Succinyl-L-arginine +h+ >=< N2-Succinyl-L-ornithine + CO2 + 2 NH4 (IR02335)
   2 H2O + 2 H+ + N2-Succinyl-L-arginine => CO2 + 2 NH4+ + N2-Succinyl-L-ornithine  (cytosol)
   Genes: PP4477

34. N2-Succinyl-L-ornithine:2-oxo-acid aminotransferase (IR02352)
   2-Oxoglutarate + N2-Succinyl-L-ornithine => L-Glutamate + N2-Succinyl-L-glutamate 5-semialdehyde  (cytosol)
   Genes: PP4223

35. L-Glutamate racemase (RR00126)
   L-Glutamate <=> D-Glutamate  (cytosol)
   Genes: PP0736

36. UDP-N-acetylmuramoyl-L-alanine:D-glutamate ligase(ADP-forming) (IR01611)
   ATP + D-Glutamate + UDP-N-acetylmuramoyl-L-alanine => ADP + Orthophosphate + H+ + UDP-N-acetylmuramoyl-L-alanyl-D-glutamate  (cytosol)
   Genes: PP1335

37. UDP-N-acetylmuramoyl-L-alanyl-D-glutamate:meso-2,6-diaminoheptanedioate ligase (ADP-forming) (IR01614)
   ATP + meso-2,6-Diaminoheptanedioate + UDP-N-acetylmuramoyl-L-alanyl-D-glutamate => ADP + Orthophosphate + H+ + UDP-N-acetylmuramoyl-L-alanyl-D-gamma-glutamyl-meso-2,6-diaminopimelate  (cytosol)
   Genes: PP1332

38. UDP-N-acetylmuramoyl-L-alanyl-D-glutamyl-meso-2,6-diaminoheptanedioate:D-alanyl-D-alanine ligase(ADP-forming) (IR04044)
   ATP + D-Alanyl-D-alanine + UDP-N-acetylmuramoyl-L-alanyl-D-gamma-glutamyl-meso-2,6-diaminopimelate => ADP + Orthophosphate + H+ + UDP-N-acetylmuramoyl-L-alanyl-D-glutamyl-6-carboxy-L-lysyl-D-alanyl-D-alanine  (cytosol)
   Genes: PP1333

39. UDPMurAc(oyl-L-Ala-D-gamma-Glu-L-Lys-D-Ala-D-Ala):undecaprenyl-phosphate phospho-N-acetylmuramoyl-pentapeptide-transferase (RR03019)
   Undecaprenyl phosphate + UDP-N-acetylmuramoyl-L-alanyl-D-glutamyl-6-carboxy-L-lysyl-D-alanyl-D-alanine <=> UMP + Undecaprenyl-diphospho-N-acetylmuramoyl-L-alanyl-D-glutamyl-meso-2,6-diaminopimeloyl-D-alanyl-D-alanine  (cytosol)
   Genes: PP1334

40. UMP:pyrophosphate phosphoribosyltransferase (RR00617)
   Pyrophosphate + UMP <=> Uracil + 5-Phospho-alpha-D-ribose 1-diphosphate  (cytosol)
   Genes: PP0746 or PP4997

41. IMP:pyrophosphate phosphoribosyltransferase (RR03588)
   Pyrophosphate + IMP <=> 5-Phospho-alpha-D-ribose 1-diphosphate + Hypoxanthine  (cytosol)
   Genes: PP0747

42. N-(5-Phospho-D-ribosyl)anthranilate:pyrophosphatephosphoribosyl-transferase (RR00695)
   Pyrophosphate + N-(5-Phospho-D-ribosyl)anthranilate <=> Anthranilate + 5-Phospho-alpha-D-ribose 1-diphosphate  (cytosol)
   Genes: PP0421

43. ATP:D-ribose-5-phosphate pyrophosphotransferase (RR00674)
   ATP + D-Ribose 5-phosphate <=> AMP + H+ + 5-Phospho-alpha-D-ribose 1-diphosphate  (cytosol)
   Genes: PP0722

44. Orotidine-5'-phosphate:pyrophosphate phosphoribosyltransferase (RR01048)
   Pyrophosphate + Orotidine 5'-phosphate <=> 5-Phospho-alpha-D-ribose 1-diphosphate + Orotate  (cytosol)
   Genes: PP5291

45. XMP:pyrophosphate phosphoribosyltransferase (RR01180)
   Pyrophosphate + Xanthosine 5'-phosphate <=> 5-Phospho-alpha-D-ribose 1-diphosphate + Xanthine  (cytosol)
   Genes: PP0747

46. 1-(5-Phospho-D-ribosyl)-ATP:pyrophosphate phosphoribosyl-transferase (RR00693)
   Pyrophosphate + Phosphoribosyl-ATP <=> ATP + 5-Phospho-alpha-D-ribose 1-diphosphate  (cytosol)
   Genes: PP0965

47. 1-(5'-Phosphoribosyl)-5-amino-4-imidazolecarboxamide:pyrophosphatephosphoribosyltransferase (RR02442)
   Pyrophosphate + 1-(5'-Phosphoribosyl)-5-amino-4-imidazolecarboxamide <=> 5-Phospho-alpha-D-ribose 1-diphosphate + 5-Amino-4-imidazolecarboxyamide  (cytosol)
   Genes: PP4266

48. AMP:pyrophosphate phosphoribosyltransferase (RR03512)
   Pyrophosphate + AMP <=> 5-Phospho-alpha-D-ribose 1-diphosphate + Adenine  (cytosol)
   Genes: PP4266

49. GMP:pyrophosphate phosphoribosyltransferase (RR00779)
   Pyrophosphate + GMP <=> 5-Phospho-alpha-D-ribose 1-diphosphate + Guanine  (cytosol)
   Genes: PP0747

50. Nicotinate D-ribonucleotide:pyrophosphate phosphoribosyltransferase (RR00952)
   Pyrophosphate + Nicotinate D-ribonucleotide <=> H+ + 5-Phospho-alpha-D-ribose 1-diphosphate + Nicotinate  (cytosol)
   Genes: PP4868

51. 5-Phosphoribosylamine:pyrophosphate phosphoribosyltransferase(glutamate-amidating) (R) (IR05071)
   H2O + L-Glutamine + 5-Phospho-alpha-D-ribose 1-diphosphate => Pyrophosphate + L-Glutamate + 5-Phosphoribosylamine  (cytosol)
   Genes: PP2000

52. N2-Acetyl-L-ornithine:2-oxoglutarate aminotransferase (RR01272)
   2-Oxoglutarate + N2-Acetyl-L-ornithine <=> L-Glutamate + N-Acetyl-L-glutamate 5-semialdehyde  (cytosol)
   Genes: PP4481 or PP0372

53. L-Glutamate 1-carboxy-lyase (IR00127)
   L-Glutamate + H+ => CO2 + 4-Aminobutanoate  (cytosol)
   Genes: PP0567

54. Glutamyl-tRNA synthetase (IR04284)
   ATP + L-Glutamate + tRNA (Glu) => Pyrophosphate + AMP + L-Glutamyl-tRNA(Glu)  (cytosol)
   Genes: PP4694 or PP1977

55. glutamyl-tRNA reductase (IR04285)
   NADPH + H+ + L-Glutamyl-tRNA(Glu) => NADP+ + (S)-4-Amino-5-oxopentanoate + tRNA (Glu)  (cytosol)
   Genes: PP0732

56. (S)-4-Amino-5-oxopentanoate 4,5-aminomutase (R) (IR05641)
   (S)-4-Amino-5-oxopentanoate => 5-Aminolevulinate  (cytosol)
   Genes: PP4784

57. 5-Aminolevulinate hydro-lyase(adding 5-aminolevulinate andcyclizing) (IR00028)
   2 5-Aminolevulinate => 2 H2O + H+ + Porphobilinogen  (cytosol)
   Genes: PP2913 or PP3322

58. Porphobilinogen ammonia-lyase (polymerizing) (IR00059)
   H2O + 4 Porphobilinogen => Hydroxymethylbilane + 4 NH4+  (cytosol)
   Genes: PP0186

59. Hydroxymethylbilane hydro-lyase(cyclizing) (IR01792)
   Hydroxymethylbilane => H2O + Uroporphyrinogen III  (cytosol)
   Genes: PP0187

60. Uroporphyrinogen-III carboxy-lyase (IR01816)
   4 H+ + Uroporphyrinogen III => 4 CO2 + Coproporphyrinogen III  (cytosol)
   Genes: PP5074

61. Coproporphyrinogen:oxygen oxidoreductase(decarboxylating) (IR01832)
   Oxygen + 2 H+ + Coproporphyrinogen III => 2 H2O + 2 CO2 + Protoporphyrinogen IX  (cytosol)
   Genes: PP0073

62. S-Adenosyl-L-methionine:uroporphyrin-III C-methyltransferase (IR01815)
   2 S-Adenosyl-L-methionine + 6 H+ + Uroporphyrinogen III => 2 S-Adenosyl-L-homocysteine + Precorrin 2  (cytosol)
   Genes: PP0188 or PP3999 or PP2090

63. S-Adenosyl-L-homocysteine hydrolase (RR03514)
   H2O + S-Adenosyl-L-homocysteine <=> L-Homocysteine + Adenosine  (cytosol)

64. 5-Methyltetrahydropteroyltri-L-glutamate:L-homocysteineS-methyltransferase (IR02457)
   L-Homocysteine + 5-Methyltetrahydropteroyltri-L-glutamate => L-Methionine + Tetrahydropteroyltri-L-glutamate  (cytosol)
   Genes: PP2698

65. ATP:L-methione S-adenosyltransferase (R) (IR07876)
   H2O + ATP + L-Methionine => Orthophosphate + Pyrophosphate + S-Adenosyl-L-methionine  (cytosol)
   Genes: PP4967

66. Cobalt-precorrin 3 + S-Adenosyl-L-methionine >=<Cobalt-precorrin 4 + S-Adenosyl-L-homocysteine (RR03159)
   S-Adenosyl-L-methionine + Cobalt-precorrin 3 <=> S-Adenosyl-L-homocysteine + Cobalt-precorrin 4  (cytosol)
   Genes: PP4826

67. cobalt-precorrin-4 methyltransferase (RR03160)
   S-Adenosyl-L-methionine + Cobalt-precorrin 4 <=> S-Adenosyl-L-homocysteine + H+ + Cobalt-precorrin 5  (cytosol)
   Genes: PP3410

68. 2-Hexaprenyl-6-methoxy-1,4-benzoquinone +S-Adenosyl-L-methionine >=<2-Hexaprenyl-3-methyl-6-methoxy-1,4-benzoquinone +S-Adenosyl-L-homocysteine (IR02602)
   S-Adenosyl-L-methionine + 2-Hexaprenyl-6-methoxy-1,4-benzoquinone => S-Adenosyl-L-homocysteine + H+ + 2-Hexaprenyl-3-methyl-6-methoxy-1,4-benzoquinone  (cytosol)
   Genes: PP5011

69. 2-Hexaprenyl-3-methyl-6-methoxy-1,4-benzoquinone + Oxygen +NADPH >=<2-Hexaprenyl-3-methyl-5-hydroxy-6-methoxy-1,4-benzoquinone +NADP+ + H2O (IR02603)
   NADPH + Oxygen + H+ + 2-Hexaprenyl-3-methyl-6-methoxy-1,4-benzoquinone => H2O + NADP+ + 2-Hexaprenyl-3-methyl-5-hydroxy-6-methoxy-1,4-benzoquinone  (cytosol)
   Genes: PP0427

70. S-Adenosyl-L-methionine:precorrin-4 C20-methyltransferase (IR02208)
   S-Adenosyl-L-methionine + Precorrin 2 => S-Adenosyl-L-homocysteine + 8 H+ + Precorrin 3A  (cytosol)
   Genes: PP4827

71. Precorrin 3A + Oxygen >=< Precorrin 3B (IR02681)
   NADH + Oxygen + 2 H+ + Precorrin 3A => H2O + NAD+ + Precorrin 3B  (cytosol)
   Genes: PP4829

72. S-Adenosyl-L-methionine:precorrin-3B C17-methyltransferase (IR02666)
   S-Adenosyl-L-methionine + Precorrin 3B => S-Adenosyl-L-homocysteine + 3 H+ + Precorrin 4  (cytosol)
   Genes: PP4826

73. S-adenosyl-L-methionine:precorrin-4 C11 methyltransferase (IR02667)
   S-Adenosyl-L-methionine + Precorrin 4 => S-Adenosyl-L-homocysteine + H+ + Precorrin 5  (cytosol)
   Genes: PP3410

74. Precorrin 6X + Acetate + S-Adenosyl-L-homocysteine >=<Precorrin 5 + S-Adenosyl-L-methionine + H2O (R) (IR07060)
   H2O + S-Adenosyl-L-methionine + 6 H+ + Precorrin 5 => S-Adenosyl-L-homocysteine + Acetate + Precorrin 6X  (cytosol)
   Genes: PP3763

75. Acetate:CoA ligase (AMP-forming) (IR00158)
   ATP + Acetate + 2 H+ => Pyrophosphate + Acetyl adenylate  (cytosol)
   Genes: PP4702 or PP4487 or PP2213

76. Acetyl adenylate:CoA ligase (AMP-forming) (RR03549)
   CoA + Acetyl adenylate <=> AMP + Acetyl-CoA + 2 H+  (cytosol)
   Genes: PP4702 or PP4487 or PP2213

77. Hexanoyl-CoA:acetyl-CoA C-acyltransferase (RR04093)
   Acetyl-CoA + Hexanoyl-CoA <=> CoA + 3-Oxooctanoyl-CoA  (cytosol)
   Genes: PP3280 or PP2137 or PP0582

78. (S)-Hydroxyoctanoyl-CoA:NAD+ oxidoreductase (RR04091)
   NAD+ + (S)-Hydroxyoctanoyl-CoA <=> NADH + H+ + 3-Oxooctanoyl-CoA  (cytosol)
   Genes: PP2136 or PP2047 or PP0302 or PP2214

79. Acetyl-CoA:acetyl-CoA C-acetyltransferase (RR00739)
   Acetyl-CoA + Butanoyl-CoA <=> CoA + 3-Oxohexanoyl-CoA  (cytosol)
   Genes: PP3280 or PP4636 or PP2051 or PP3754 or PP2137 or PP2215 or PP0582

80. (S)-Hydroxyhexanoyl-CoA:NAD+ oxidoreductase (RR04094)
   NAD+ + (S)-Hydroxyhexanoyl-CoA <=> NADH + H+ + 3-Oxohexanoyl-CoA  (cytosol)
   Genes: PP2136 or PP2047 or PP0302 or PP2214

81. Acetyl-CoA:orthophosphate acetyltransferase (RR03546)
   Orthophosphate + Acetyl-CoA <=> CoA + Acetyl phosphate  (cytosol)
   Genes: PP0774

82. Myristoyl-CoA:acetylCoA C-myristoyltransferase (RR02237)
   Acetyl-CoA + Tetradecanoyl-CoA <=> CoA + 3-Oxopalmitoyl-CoA  (cytosol)
   Genes: PP3280 or PP2137 or PP0582

83. (S)-3-Hydroxyhexadecanoyl-CoA:NAD+ oxidoreductase (RR04084)
   NAD+ + (S)-3-Hydroxyhexadecanoyl-CoA <=> NADH + H+ + 3-Oxopalmitoyl-CoA  (cytosol)
   Genes: PP2136 or PP2047 or PP0302 or PP2214

84. Acetyl-CoA:carbon-dioxide ligase (ADP-forming) (RR00438)
   ATP + Acetyl-CoA + HCO3- <=> ADP + Orthophosphate + H+ + Malonyl-CoA  (cytosol)
   Genes: PP1996 and PP1607 and PP0558

85. MCOATA (RR04316)
   Malonyl-CoA + acyl carrier protein <=> CoA + Malonyl-[acyl-carrier protein]  (cytosol)
   Genes: PP1913

86. Dodecanoyl-[acyl-carrier-protein]:malonyl-[acyl-carrier-protein]  C-acyltransferase (IR09624)
   H+ + Dodecanoyl-ACP (n-C12:0ACP) + Malonyl-[acyl-carrier protein] => CO2 + acyl carrier protein + 3-Oxotetradecanoyl-[acyl-carrier protein]  (cytosol)
   Genes: PP1916 or PP4545 or PP2795 or PP3553 or PP3303 or PP4379 or PP4175

87. 3-hydroxybutyrate-CoA-acyl carrier protein transferase (RR09730)
   CoA + (R)-3-Hydroxybutanoyl-[acyl-carrier protein] <=> (R)-3-Hydroxybutanoyl-CoA + acyl carrier protein  (cytosol)

88. (S)-3-Hydroxybutanoyl-CoA 3-epimerase (RR01873)
   (S)-3-Hydroxybutanoyl-CoA <=> (R)-3-Hydroxybutanoyl-CoA  (cytosol)
   Genes: PP2136

89. Polihydroxybutyrate synthesis (IR09729)
   (R)-3-Hydroxybutanoyl-CoA => CoA + 4 H+ + Polihydroxybutyrate unit  (cytosol)

90. ACOATA (IR04322)
   Acetyl-CoA + acyl carrier protein => CoA + Acetyl-ACP  (cytosol)
   Genes: PP1916 or PP4545 or PP2795 or PP3553 or PP3303 or PP4379 or PP4175

91. Acyl-[acyl-carrier-protein]:malonyl-[acyl-carrier-protein] C-acyltransferase (decarboxylating) (IR04315)
   H+ + Acetyl-ACP + Malonyl-[acyl-carrier protein] => CO2 + acyl carrier protein + Acetoacetyl-ACP  (cytosol)
   Genes: PP1916 or PP4545 or PP2795 or PP3553 or PP3303 or PP4379 or PP4175

92. (3R)-3-Hydroxybutanoyl-[acyl-carrier protein]:NADP+ oxidoreductase (IR09641)
   NADPH + H+ + Acetoacetyl-ACP => NADP+ + (R)-3-Hydroxybutanoyl-[acyl-carrier protein]  (cytosol)
   Genes: PP1914 or PP2795 or PP0581 or PP2540 or PP3553 or PP2783

93. (3R)-3-Hydroxybutanoyl-[acyl-carrier-protein] hydro-lyase (IR09662)
   (R)-3-Hydroxybutanoyl-[acyl-carrier protein] => H2O + But-2-enoyl-[acyl-carrier protein]  (cytosol)
   Genes: PP2795 or PP3553

94. Butyryl-[acyl-carrier protein]:malonyl-CoA C-acyltransferase(decarboxylating, oxoacyl- and enoyl-reducing and thioester-hydrolysing) (IR09631)
   NADH + H+ + But-2-enoyl-[acyl-carrier protein] => NAD+ + Butyryl-[acyl-carrier protein]  (cytosol)
   Genes: PP2795 or PP3553

95. Butyryl-[acyl-carrier protein]:malonyl-[acyl-carrier-protein]C-acyltransferase (decarboxylating) (IR09642)
   H+ + Malonyl-[acyl-carrier protein] + Butyryl-[acyl-carrier protein] => CO2 + acyl carrier protein + 3-Oxohexanoyl-[acyl-carrier protein]  (cytosol)
   Genes: PP1916 or PP4545 or PP2795 or PP3553 or PP3303 or PP4379 or PP4175

96. (3R)-3-Hydroxyhexanoyl-[acyl-carrier-protein]:NADP+ oxidoreductase (IR09652)
   NADPH + H+ + 3-Oxohexanoyl-[acyl-carrier protein] => NADP+ + (R)-3-Hydroxyhexanoyl-[acp]  (cytosol)
   Genes: PP1914 or PP2795 or PP0581 or PP2540 or PP3553 or PP2783

97. (3R)-3-Hydroxyhexanoyl-[acyl-carrier-protein] hydro-lyase (IR09655)
   (R)-3-Hydroxyhexanoyl-[acp] => H2O + trans-Hex-2-enoyl-[acp]  (cytosol)
   Genes: PP2795 or PP3553

98. Hexanoyl-[acyl-carrier protein]:oxoacyl- and enoyl-reducing and thioester-hydrolysing) (IR09621)
   NADH + H+ + trans-Hex-2-enoyl-[acp] => NAD+ + Hexanoyl-[acyl-carrier protein]  (cytosol)
   Genes: PP2795 or PP3553

99. Hexanoyl-[acyl-carrier protein]:malonyl-[acyl-carrier-protein] C-acyltransferase (IR09620)
   H+ + Malonyl-[acyl-carrier protein] + Hexanoyl-[acyl-carrier protein] => CO2 + acyl carrier protein + 3-Oxooctanoyl-[acyl-carrier protein]  (cytosol)
   Genes: PP1916 or PP4545 or PP2795 or PP3553 or PP3303 or PP4379 or PP4175

100. (3R)-3-Hydroxyoctanoyl-[acyl-carrier-protein]:NADP+ oxidoreductase (IR09633)
   NADPH + H+ + 3-Oxooctanoyl-[acyl-carrier protein] => NADP+ + (R)-3-Hydroxyoctanoyl-[acyl-carrier protein]  (cytosol)
   Genes: PP1914 or PP2795 or PP0581 or PP2540 or PP3553 or PP2783

101. (3R)-3-Hydroxyoctanoyl-[acyl-carrier-protein] hydro-lyase (IR09659)
   (R)-3-Hydroxyoctanoyl-[acyl-carrier protein] => H2O + trans-Oct-2-enoyl-[acp]  (cytosol)
   Genes: PP2795 or PP3553

102. Octanoyl-[acyl-carrier protein]:malonyl-CoA C-acyltransferase(decarboxylating, oxoacyl- and enoyl-reducing and thioester-hydrolysing) (IR09658)
   NADH + H+ + trans-Oct-2-enoyl-[acp] => NAD+ + Octanoyl-[acyl-carrier protein]  (cytosol)
   Genes: PP2795 or PP3553

103. Octanoyl-[acyl-carrier protein]:malonyl-[acyl-carrier-protein]   C-acyltransferase (decarboxylating) (IR09650)
   H+ + Malonyl-[acyl-carrier protein] + Octanoyl-[acyl-carrier protein] => CO2 + acyl carrier protein + 3-oxodecanoyl-ACP  (cytosol)
   Genes: PP1916 or PP4545 or PP2795 or PP3553 or PP3303 or PP4379 or PP4175

104. (3R)-3-Hydroxydecanoyl-[acyl-carrier-protein]:NADP+ oxidoreductase (IR09645)
   NADPH + H+ + 3-oxodecanoyl-ACP => NADP+ + (R)-3-Hydroxydecanoyl-[acyl-carrier protein]  (cytosol)
   Genes: PP1914 or PP2795 or PP0581 or PP2540 or PP3553 or PP2783

105. (3R)-3-Hydroxydecanoyl-[acyl-carrier-protein] hydro-lyase (IR09666)
   (R)-3-Hydroxydecanoyl-[acyl-carrier protein] => H2O + trans-Dec-2-enoyl-[acyl-carrier protein]  (cytosol)
   Genes: PP2795 or PP3553

106. Decanoyl-[acyl-carrier protein]:malonyl-CoA C-acyltransferase(decarboxylating, oxoacyl- and enoyl-reducing and thioester-hydrolysing) (IR09638)
   NADH + H+ + trans-Dec-2-enoyl-[acyl-carrier protein] => NAD+ + Decanoyl-[acyl-carrier protein]  (cytosol)
   Genes: PP2795 or PP3553

107. Decanoyl-[acyl-carrier protein]:malonyl-[acyl-carrier-protein] C-acyltransferase (IR09630)
   H+ + Malonyl-[acyl-carrier protein] + Decanoyl-[acyl-carrier protein] => CO2 + acyl carrier protein + 3-Oxododecanoyl-[acyl-carrier protein]  (cytosol)
   Genes: PP1916 or PP4545 or PP2795 or PP3553 or PP3303 or PP4379 or PP4175

108. (3R)-3-Hydroxydodecanoyl-[acyl-carrier-protein]:NADP+ oxidoreductase (IR09629)
   NADPH + H+ + 3-Oxododecanoyl-[acyl-carrier protein] => NADP+ + (R)-3-Hydroxydodecanoyl-[acyl-carrier protein]  (cytosol)
   Genes: PP1914 or PP2795 or PP0581 or PP2540 or PP3553 or PP2783

109. (3R)-3-Hydroxydodecanoyl-[acyl-carrier-protein] hydro-lyase (IR09648)
   (R)-3-Hydroxydodecanoyl-[acyl-carrier protein] => H2O + trans-Dodec-2-enoyl-[acyl-carrier protein]  (cytosol)
   Genes: PP2795 or PP3553

110. Dodecanoyl-[acyl-carrier protein]: malonyl-CoA C-acyltransferase(decarboxylating, oxoacyl- and enoyl-reducing andthioester-hydrolysing) (IR09622)
   NADH + H+ + trans-Dodec-2-enoyl-[acyl-carrier protein] => NAD+ + Dodecanoyl-ACP (n-C12:0ACP)  (cytosol)
   Genes: PP2795 or PP3553

111. Endotoxin Synthesis (lauroyl transferase) (IR04258)
   Di[3-deoxy-D-manno-octulosonyl]-lipid IV(A) + Dodecanoyl-ACP (n-C12:0ACP) => Lauroyl-KDO2-lipid IV(A) + acyl carrier protein  (cytosol)
   Genes: PP1735 or PP0063

112. EDTXS2 (IR04261)
   Lauroyl-KDO2-lipid IV(A) + Myristoyl-ACP (n-C14:0ACP) => Di[3-deoxy-D-manno-octulosonyl]-lipid A + acyl carrier protein  (cytosol)

113. Lipopolysaccharide synthesis (Ecoli) (IR04268)
   2 UDPglucose + 2 CDPethanolamine + 3 CMP-3-deoxy-D-manno-octulosonate + Di[3-deoxy-D-manno-octulosonyl]-lipid A + 3 ADP-L-glycero-D-manno-heptose => 3 ADP + 2 UDP + 3 CMP + 10 H+ + 2 CDP + lipopolysaccharide (Ecoli)  (cytosol)

114. ATP:nucleoside-diphosphate phosphatransferase (RR00311)
   ATP + CDP <=> ADP + CTP  (cytosol)
   Genes: PP0849

115. CDP-Diacylglycerol synthetase (Ecoli) (RR08976)
   50 CTP + 50 H+ + phosphatidate (E.coli) ** <=> 50 Pyrophosphate + CDPdiacylglycerol (E coli) **  (cytosol)
   Genes: PP1596

116. Phosphatidylglycerol synthase (Ecoli) (RR08942)
   50 sn-Glycerol 3-phosphate + CDPdiacylglycerol (E coli) ** <=> 50 CMP + 50 H+ + Phosphatidylglycerophosphate (Ecoli) **  (cytosol)
   Genes: PP4097

117. Phosphatidylglycerol phosphate phosphatase (Ecoli) (IR08941)
   50 H2O + Phosphatidylglycerophosphate (Ecoli) ** => 50 Orthophosphate + Phospatidylglycerol (Ecoli) **  (cytosol)
   Genes: PP0520

118. Cardiolipin Synthase (E.coli) (IR08973)
   2 Phospatidylglycerol (Ecoli) ** => 50 Glycerol + Cardiolipin (Ecoli) **  (cytosol)

119. ATP:glycerol 3-phosphotransferase (IR00522)
   ATP + Glycerol => ADP + H+ + sn-Glycerol 3-phosphate  (cytosol)
   Genes: PP1075

120. sn-Glycerol-3-phosphate:NADP+ 2-oxidoreductase (RR00519)
   NADP+ + sn-Glycerol 3-phosphate <=> NADPH + H+ + Dihydroxyacetone phosphate  (cytosol)
   Genes: PP4160 or PP4169

121. D-Fructose-1,6-bisphosphate D-glyceraldehyde-3-phosphate-lyase (RR00690)
   D-Fructose 1,6-bisphosphate <=> Dihydroxyacetone phosphate + D-Glyceraldehyde 3-phosphate  (cytosol)
   Genes: PP4960

122. D-Glyceraldehyde-3-phosphate ketol-isomerase (RR00652)
   D-Glyceraldehyde 3-phosphate <=> Dihydroxyacetone phosphate  (cytosol)
   Genes: PP4715

123. D-Fructose 1-phosphate D-glyceraldehyde-3-phosphate-lyase (RR01486)
   D-Fructose 1-phosphate <=> Dihydroxyacetone phosphate + D-Glyceraldehyde  (cytosol)
   Genes: PP4960

124. Pyridine-2,3-dicarboxylate + 2 H2O + Orthophosphate >=<Iminoaspartate + Glycerone phosphate (R) (IR06768)
   Dihydroxyacetone phosphate + Iminoaspartate => 2 H2O + Orthophosphate + H+ + Pyridine-2,3-dicarboxylate  (cytosol)
   Genes: PP1231

125. Nicotinate-nucleotide:pyrophosphate phosphoribosyltransferase(carboxylating) (R) (IR06307)
   2 H+ + 5-Phospho-alpha-D-ribose 1-diphosphate + Pyridine-2,3-dicarboxylate => CO2 + Pyrophosphate + Nicotinate D-ribonucleotide  (cytosol)
   Genes: PP0787

126. Nicotinate D-ribonucleotide phosphohydrolase (RR01928)
   H2O + Nicotinate D-ribonucleotide <=> Orthophosphate + Nicotinate D-ribonucleoside  (cytosol)
   Genes: PP1414 or PP1620 or PP2531

127. ATP:nicotinamide-nucleotide adenylyltransferase (RR03873)
   ATP + H+ + Nicotinate D-ribonucleotide <=> Pyrophosphate + Deamino-NAD+  (cytosol)
   Genes: PP4810

128. Deamido-NAD+:L-glutamine amido-ligase (AMP-forming) (IR00123)
   H2O + ATP + L-Glutamine + Deamino-NAD+ => NAD+ + Pyrophosphate + AMP + L-Glutamate + H+  (cytosol)
   Genes: PP4869

129. L-Glutamate:ammonia ligase (ADP-forming) (IR00120)
   ATP + L-Glutamate + NH4+ => ADP + Orthophosphate + L-Glutamine + H+  (cytosol)
   Genes: PP5184 or PP5046 or PP5183 or PP5299 or PP4547 or PP3148

130. cobyric acid synthase (IR09363)
   4 H2O + 4 ATP + 4 L-Glutamine + Adenosyl cobyrinate a,c diamide => 4 ADP + 4 Orthophosphate + 4 L-Glutamate + 8 H+ + Adenosyl cobyrinate hexaamide  (cytosol)
   Genes: PP1677

131. ATP:L-glutamate 5-phosphotransferase (IR03552)
   ATP + L-Glutamate => ADP + L-Glutamyl 5-phosphate  (cytosol)
   Genes: PP0691

132. L-Glutamate-5-semialdehyde:NADP+ 5-oxidoreductase (phosphorylationg) (RR01902)
   NADP+ + Orthophosphate + L-Glutamate 5-semialdehyde <=> NADPH + H+ + L-Glutamyl 5-phosphate  (cytosol)
   Genes: PP4811

133. Tetrahydrofolate:L-glutamate gamma-ligase (ADP-forming) (IR01238)
   ATP + L-Glutamate + Dihydropteroate => ADP + Orthophosphate + Dihydrofolate  (cytosol)
   Genes: PP1997

134. Dihydrofolate:NADP+ oxidoreductase (RR01237)
   NADP+ + Dihydrofolate <=> NADPH + Folic acid  (cytosol)
   Genes: PP5132

135. 5,6,7,8-Tetrahydrofolate:NADP+ oxidoreductase (RR00592)
   NADP+ + Tetrahydrofolate <=> NADPH + H+ + Dihydrofolate  (cytosol)
   Genes: PP5132

136. UNK3 (IR04241)
   L-Glutamate + 2-keto-4-methylthiobutyrate => 2-Oxoglutarate + L-Methionine  (cytosol)

137. L-Glutamate:NADP+ oxidoreductase (transaminating) (R) (IR04458)
   NADPH + 2-Oxoglutarate + L-Glutamine + H+ => NADP+ + 2 L-Glutamate  (cytosol)
   Genes: (PP5076 and PP5075) or PP4037

138. L-Glutamate:L-cysteine gamma-ligase (ADP-forming) (IR00552)
   ATP + L-Glutamate + L-Cysteine => ADP + Orthophosphate + H+ + gamma-L-Glutamyl-L-cysteine  (cytosol)
   Genes: PP0243

139. gamma-L-Glutamyl-L-cysteine:glycine ligase (ADP-forming) (IR03577)
   ATP + Glycine + gamma-L-Glutamyl-L-cysteine => ADP + Orthophosphate + Glutathione + H+  (cytosol)
   Genes: PP4993

140. NADPH:oxidized-glutathione oxidoreductase (RR00082)
   NADP+ + 2 Glutathione <=> NADPH + H+ + Oxidized glutathione  (cytosol)
   Genes: PP3819

141. (R)-S-Lactoylglutathione methylglyoxal-lyase (isomerizing) (RR01452)
   (R)-S-Lactoylglutathione <=> Glutathione + Methylglyoxal  (cytosol)
   Genes: PP3766

142. Glutathione:hydrogen-peroxide oxidoreductase (IR00138)
   H2O2 + 2 Glutathione => 2 H2O + Oxidized glutathione  (cytosol)
   Genes: PP1874 or PP0777 or PP1686

143. Glutathione + H2O >=< Cys-Gly + L-Glutamate (IR03576)
   H2O + Glutathione => L-Glutamate + Cys-Gly  (cytosol)
   Genes: PP4659 or PP3535

144. Biomass paleco new (IR09885)
   171000 ATP + 2150 NAD+ + 50 NADH + 400 NADPH + 130 NADP+ + 6 CoA + 10 FAD + 1000 AMP + 50 Acetyl-CoA + 250000 L-Glutamate + 3000 UDPglucose + 582000 Glycine + 488000 L-Alanine + 203000 GTP + 326000 L-Lysine + 229000 L-Aspartate + 281000 L-Arginine + 126000 CTP + 250000 L-Glutamine + 205000 L-Serine + 146000 L-Methionine + 136000 UTP + 54000 L-Tryptophan + 176000 L-Phenylalanine + 450 H+ + 131000 L-Tyrosine + 3 Succinyl-CoA + 87000 L-Cysteine + 428000 L-Leucine + 24700 dATP + 35000 Putrescine + 90000 L-Histidine + 210000 L-Proline + 229000 L-Asparagine + 154000 Glycogen + 402000 L-Valine + 241000 L-Threonine + 25400 dGTP + 35000 Spermidine + 276000 L-Isoleucine + 50000 5-Methyltetrahydrofolate + 25400 dCTP + 24700 dTTP + 129 Cardiolipin (Ecoli) ** + 8400 lipopolysaccharide (Ecoli) + 1935 Phosphatidylethanolamine (Ecoli) ** + 27600 Peptidoglycan subunit of Escherichia coli + 464 Phospatidylglycerol (Ecoli) ** + 52 phosphatidylserine (Ecoli) ** => 5081000 H2O + 2000 Orthophosphate + 730200 Pyrophosphate + 1000000 Biomass  (cytosol)

145. Acetyl-CoA:L-glutamate N-acetyltransferase (IR00125)
   Acetyl-CoA + L-Glutamate => CoA + H+ + N-Acetyl-L-glutamate  (cytosol)
   Genes: PP5185 or PP1346

146. ATP:N-acetyl-L-glutamate 5-phosphotransferase (IR01527)
   ATP + N-Acetyl-L-glutamate => ADP + N-Acetyl-L-glutamate 5-phosphate  (cytosol)
   Genes: PP5289

147. N-Acetyl-L-glutamate-5-semialdehyde:NADP+ 5-oxidoreductase(phosphrylating) (RR01988)
   NADP+ + Orthophosphate + N-Acetyl-L-glutamate 5-semialdehyde <=> NADPH + H+ + N-Acetyl-L-glutamate 5-phosphate  (cytosol)
   Genes: PP3633 or PP0432